Cell mechanism linking impaired glucose utilization in type 2 diabetes and cardiovascular disease
Pathogenesis and management of postprandial hyperglycemia: role of incretin-based therapies. John Gerich. Int J Gen Med. 2013;6:877-895. PMC3884108, F2

Cell mechanism linking impaired glucose utilization in type 2 diabetes and cardiovascular disease. Insulin signal transduction in individuals with normal glucose tolerance (A) and with type 2 diabetes (B). Insulin signaling through IRS-1 is impaired in type 2 diabetes, leading to decreased glucose transport/phosphorylation/metabolism and impaired NOS activation/endothelial function. Insulin resistance in the IRS-1/PI-3 kinase pathway results in compensatory hyperinsulinemia, excessive stimulation of the MAP kinase pathway, and subsequent inflammation, cell proliferation, and atherogenesis.Abbreviations: IRS-1, insulin-receptor substrate 1; NOS, nitric oxide synthase; PI-3, phosphoinositide 3; MAP, mitogen-activated protein; SHC, Src-homology collagen.
